PLK4 (Homo sapiens): relations recorded in Comparative Toxicogenomics Database
This database curates links between chemicals and genes. Its gene-to-gene pairs are inferred by rule, often only because both genes are linked to the same chemical, so the cited papers may not show a direct effect.

PLK4 has its expression controlled by CYP3A4 [PMID 33884520].
PLK4 is affected by 17beta-estradiol [PMID 16474171, 19167446, 25210133]; 2-methylcholine [PMID 21179406]; 2-palmitoylglycerol [PMID 37199045]; Arsenic Trioxide [PMID 26705709]; Dasatinib [PMID 20579391]; Enterolactone [PMID 19167446]; Resveratrol [PMID 19167446, 23557933]; Tiron [PMID 22785532]; acrylamide [PMID 32763439]; aflatoxin B1 [PMID 22100608, 23630614]; all-trans-retinoic acid [PMID 15498508, 33167477]; aristolochic acid A [PMID 33212167]; benzo[a]pyrene [PMID 20713471, 32234424, 32417428]; benzo[a]pyrene diol epoxide I [PMID 20382639]; bis(2-chloroethyl) sulfide [PMID 25102026]; bisphenol A [PMID 16474171, 25181051, 26063408, 26982218, 29275510, 30816183 and 3 more]; butan-1-ol [PMID 29432896]; caffeic acid [PMID 19442820]; calcitriol [PMID 21592394]; cisplatin [PMID 21858171]; coumestrol [PMID 19167446]; curcumin [PMID 26409325]; cyclosporin A [PMID 20106945, 21632981, 22147139]; dicrotophos [PMID 28302478]; dioxygen [PMID 26516004].
PLK4 is affected by doxorubicin [PMID 30031762]; genistein [PMID 16474171]; lucanthone [PMID 21148553]; paclitaxel [PMID 15000894]; paracetamol [PMID 22230336, 26690555, 33387578]; perfluorooctanoic acid [PMID 36326898]; phenethyl isothiocyanate [PMID 26678675]; piroxicam [PMID 21858171]; polychlorobiphenyl [PMID 16474171]; propanal [PMID 26079696]; silicon dioxide [PMID 23806026]; sodium arsenite [PMID 29301061]; sunitinib [PMID 31533062]; tamibarotene [PMID 15498508]; testosterone [PMID 21592394]; thapsigargin [PMID 19442820]; trichostatin A [PMID 28542535]; troglitazone [PMID 19140230]; valproic acid [PMID 15901671, 23179753, 25979313, 27188386]; vorinostat [PMID 27188386].